ImpL2
Organism: Drosophila melanogaster
Protein name: Neural/ectodermal development factor IMP-L2

Ligands in cell-cell communication lists:
- ImpL2 (Neural/ectodermal development factor IMP-L2): listed by FlyPhoneDB2; other; high rank; annotation